Organism: Xylella fastidiosa (strain Temecula1 / ATCC 700964)

Member: Probable S-methyl-5'-thioinosine phosphorylase, gene mtnP (PD_1381), UniProt Q87BR7, EC 2.4.2.44
  S-methyl-5'-thioinosine + phosphate => 5-(methylsulfanyl)-alpha-D-ribose 1-phosphate + hypoxanthine [RHEA:30643]
  Evidence for the pathway: by sequence model

Pathway: purine nucleoside salvage (purine metabolism) in Xylella fastidiosa (strain Temecula1 / ATCC 700964).
